A biotransformation pathway from the EAWAG-BBD package
Benzoate (or benzoyl-CoA) is the most common intermediate in anaerobic metabolism of aromatic compounds. In the absence of molecular oxygen, the aromatic ring is first reduced prior to ring cleavage. Benzoate is activated to benzoyl-CoA. Dearomatization of the benzene ring is occurs upon a 2 electron reduction of benzoyl-CoA to cyclohex-diene-1-carboxyl-CoA. For subsequent oxidation of cyclohex-diene-1-carboxyl-CoA to 3-hydroxypimelyl-CoA, two metabolic routes are currently discussed, one which involves cyclohex-1-ene-1-carboxyl-CoA as intermediate and another which involves 6-hydroxy-cyclohex-1-ene-1-carboxyl-CoA. For more specific information, see [http://www.ncbi.nlm.nih.gov/pubmed/97144512|Harwood and Gibson (1998)] and [http://www.ncbi.nlm.nih.gov/pubmed/93170297|Koch et al (1993)]. Most studies of anaerobic benzoate degradation have been carried out with the phototrophic bacterium Rhodopseudomonas palustris and with two denitrifying species, Thauera aromatica K172 and Azoarcus evansii (formerly Pseudomonas sp. strain K 172 and KB 740, respectively). Activities of cyclohex-1-ene-1-carboxyl-CoA hydratase, 2-hydroxycyclohexane-1-carboxyl-CoA dehydrogenase and 2-ketocyclohexane-1-carboxyl-CoA hydrolase were not demonstrated directly. The left side of the reactions from 6-Hydroxycyclohex-1-ene-1-carboxyl-CoA to 3-Hydroxypimelyl-CoA is proposed and has not been identified experimentally. The Pimelyl-CoA degradation from Pimelyl-CoA to Acetyl-CoA is also proposed and most of the enzymes of this sequence do not appear to have been directly assayed. This page shows only anaerobic pathway of benzoate degradation. Its aerobic degradation is documented elsewhere in the EAWAG-BBD.

Transformation steps:
1. Terephthalate (C1=C(C=CC(=C1)C(=O)[O-])C(=O)[O-]) => Benzoate (C1=CC=C(C=C1)C(=O)[O-]); rule bt0051-3151 SMIRKS [O-]-[C](=O)-[c;!$(c1(C(=O)[O-])ccccn1)!$(c1(C(=O)[O-])cccnc1):1](:[#6,#7,#8,#16;a:5]):[c:6]>>[#6,#7,#8,#16;a:5]:[c:1]:[c:6]
2. Cyclohex-2,5-diene-1-carboxyl-CoA (CC(C)(COP(=O)(O)OP(=O)(O)OC[C@@H]1[C@H]([C@H]([C@H](N2C=NC3=C2N=CN=C3N)O1)O)OP(=O)(O)O)[C@H](C(=O)NCCC(=O)NCCSC(=O)C4C=CCC=C4)O) => Cyclohex-1,5-diene-1-carboxyl-CoA (CC(C)(COP(=O)(O)OP(=O)(O)OCC1C(C(C(N2C=NC3=C2N=CN=C3N)O1)O)OP(=O)(O)O)C(C(=O)NCCC(=O)NCCSC(=O)C4=CCCC=C4)O)
3. Cyclohex-1,4-diene-1-carboxyl-CoA (CC(C)(COP(=O)(O)OP(=O)(O)OC[C@@H]1[C@H]([C@H]([C@H](N2C=NC3=C2N=CN=C3N)O1)O)OP(=O)(O)O)[C@H](C(=O)NCCC(=O)NCCSC(=O)C4=CCC=CC4)O) => Cyclohex-1,5-diene-1-carboxyl-CoA (CC(C)(COP(=O)(O)OP(=O)(O)OCC1C(C(C(N2C=NC3=C2N=CN=C3N)O1)O)OP(=O)(O)O)C(C(=O)NCCC(=O)NCCSC(=O)C4=CCCC=C4)O)
4. Cyclohex-1-ene-1-carboxyl-CoA (CC(C)(COP(=O)(O)OP(=O)(O)OC[C@@H]1[C@H]([C@H]([C@H](N2C=NC3=C2N=CN=C3N)O1)O)OP(=O)(O)O)[C@H](C(=O)NCCC(=O)NCCSC(=O)C4=CCCCC4)O) => 2-Hydroxycyclohexane-1-carboxyl-CoA (CC(C)(COP(=O)(O)OP(=O)(O)OCC1C(C(C(N2C=NC3=C2N=CN=C3N)O1)O)OP(=O)(O)O)C(C(=O)NCCC(=O)NCCSC(=O)C4CCCCC4O)O)
5. Coenzyme A (CC(C)(COP(=O)(O)OP(=O)(O)OC[C@@H]1[C@H]([C@H]([C@H](N2C=NC3=C2N=CN=C3N)O1)O)OP(=O)(O)O)[C@H](C(=O)NCCC(=O)NCCS)O) => Acetyl-CoA (CC(=O)SCCNC(=O)CCNC(=O)C(C(C)(C)COP(=O)(O)OP(=O)(O)OCC1C(C(C(N2C=NC3=C2N=CN=C3N)O1)O)OP(=O)(O)O)O)
6. Glutaryl-CoA (CC(C)(COP(=O)(O)OP(=O)(O)OC[C@@H]1[C@H]([C@H]([C@H](N2C=NC3=C2N=CN=C3N)O1)O)OP(=O)(O)O)[C@H](C(=O)NCCC(=O)NCCSC(=O)CCCC(=O)[O-])O) => Glutaconyl-CoA (CC(C)(COP(=O)(O)OP(=O)(O)OC[C@@H]1[C@H]([C@H]([C@H](N2C=NC3=C2N=CN=C3N)O1)O)OP(=O)(O)O)[C@H](C(=O)NCCC(=O)NCCSC(=O)/C=C/CC(=O)[O-])O)
7. Benzoate (C1=CC=C(C=C1)C(=O)[O-]) => Benzoyl-CoA (CC(C)(COP(=O)(O)OP(=O)(O)OCC1C(C(C(N2C=NC3=C2N=CN=C3N)O1)O)OP(=O)(O)O)C(C(=O)NCCC(=O)NCCSC(=O)C4=CC=CC=C4)O)
8. Cyclohex-1,5-diene-1-carboxyl-CoA (CC(C)(COP(=O)(O)OP(=O)(O)OCC1C(C(C(N2C=NC3=C2N=CN=C3N)O1)O)OP(=O)(O)O)C(C(=O)NCCC(=O)NCCSC(=O)C4=CCCC=C4)O) => 6-Hydroxycyclohex-1-ene-1-carboxyl-CoA (CC(C)(COP(=O)(O)OP(=O)(O)OCC1C(C(C(N2C=NC3=C2N=CN=C3N)O1)O)OP(=O)(O)O)C(C(=O)NCCC(=O)NCCSC(=O)C4=CCCCC4O)O)
9. 2-Hydroxycyclohexane-1-carboxyl-CoA (CC(C)(COP(=O)(O)OP(=O)(O)OCC1C(C(C(N2C=NC3=C2N=CN=C3N)O1)O)OP(=O)(O)O)C(C(=O)NCCC(=O)NCCSC(=O)C4CCCCC4O)O) => 2-Ketocyclohexane-1-carboxyl-CoA (CC(C)(COP(=O)(O)OP(=O)(O)OCC1C(C(C(N2C=NC3=C2N=CN=C3N)O1)O)OP(=O)(O)O)C(C(=O)NCCC(=O)NCCSC(=O)C4CCCCC4=O)O)
10. Glutaconyl-CoA (CC(C)(COP(=O)(O)OP(=O)(O)OC[C@@H]1[C@H]([C@H]([C@H](N2C=NC3=C2N=CN=C3N)O1)O)OP(=O)(O)O)[C@H](C(=O)NCCC(=O)NCCSC(=O)/C=C/CC(=O)[O-])O) => Crotonoyl-CoA (C/C=C/C(=O)SCCNC(=O)CCNC(=O)[C@@H](C(C)(C)COP(=O)(O)OP(=O)(O)OC[C@@H]1[C@H]([C@H]([C@H](N2C=NC3=C2N=CN=C3N)O1)O)OP(=O)(O)O)O)
11. Benzoyl-CoA (CC(C)(COP(=O)(O)OP(=O)(O)OCC1C(C(C(N2C=NC3=C2N=CN=C3N)O1)O)OP(=O)(O)O)C(C(=O)NCCC(=O)NCCSC(=O)C4=CC=CC=C4)O) => Cyclohex-1,5-diene-1-carboxyl-CoA (CC(C)(COP(=O)(O)OP(=O)(O)OCC1C(C(C(N2C=NC3=C2N=CN=C3N)O1)O)OP(=O)(O)O)C(C(=O)NCCC(=O)NCCSC(=O)C4=CCCC=C4)O)
12. 6-Hydroxycyclohex-1-ene-1-carboxyl-CoA (CC(C)(COP(=O)(O)OP(=O)(O)OCC1C(C(C(N2C=NC3=C2N=CN=C3N)O1)O)OP(=O)(O)O)C(C(=O)NCCC(=O)NCCSC(=O)C4=CCCCC4O)O) => 2,6-Dihydroxycyclohexane-1-carboxyl-CoA (CC(C)(COP(=O)(O)OP(=O)(O)OCC1C(C(C(N2C=NC3=C2N=CN=C3N)O1)O)OP(=O)(O)O)C(C(=O)NCCC(=O)NCCSC(=O)C4C(CCCC4O)O)O)
13. 2-Ketocyclohexane-1-carboxyl-CoA (CC(C)(COP(=O)(O)OP(=O)(O)OCC1C(C(C(N2C=NC3=C2N=CN=C3N)O1)O)OP(=O)(O)O)C(C(=O)NCCC(=O)NCCSC(=O)C4CCCCC4=O)O) => Pimeloyl-CoA (CC(C)(COP(=O)(O)OP(=O)(O)OCC1C(C(C(N2C=NC3=C2N=CN=C3N)O1)O)OP(=O)(O)O)C(C(=O)NCCC(=O)NCCSC(=O)CCCCCC(=O)[O-])O)
14. Crotonoyl-CoA (C/C=C/C(=O)SCCNC(=O)CCNC(=O)[C@@H](C(C)(C)COP(=O)(O)OP(=O)(O)OC[C@@H]1[C@H]([C@H]([C@H](N2C=NC3=C2N=CN=C3N)O1)O)OP(=O)(O)O)O) => (3S)-3-Hydroxybutyryl-CoA (C[C@@H](CC(=O)SCCNC(=O)CCNC(=O)[C@@H](C(C)(C)COP(=O)(O)OP(=O)(O)OC[C@@H]1[C@H]([C@H]([C@H](N2C=NC3=C2N=CN=C3N)O1)O)OP(=O)(O)O)O)O)
15. 2,6-Dihydroxycyclohexane-1-carboxyl-CoA (CC(C)(COP(=O)(O)OP(=O)(O)OCC1C(C(C(N2C=NC3=C2N=CN=C3N)O1)O)OP(=O)(O)O)C(C(=O)NCCC(=O)NCCSC(=O)C4C(CCCC4O)O)O) => 6-Oxo-2-hydroxycyclohexane-1-carboxyl-CoA (CC(C)(COP(=O)(O)OP(=O)(O)OCC1C(C(C(N2C=NC3=C2N=CN=C3N)O1)O)OP(=O)(O)O)C(C(=O)NCCC(=O)NCCSC(=O)C4C(CCCC4=O)O)O)
16. Pimeloyl-CoA (CC(C)(COP(=O)(O)OP(=O)(O)OCC1C(C(C(N2C=NC3=C2N=CN=C3N)O1)O)OP(=O)(O)O)C(C(=O)NCCC(=O)NCCSC(=O)CCCCCC(=O)[O-])O) => 2,3-Didehydro-pimeloyl-CoA (CC(C)(COP(=O)(O)OP(=O)(O)OC[C@@H]1[C@H]([C@H]([C@H](N2C=NC3=C2N=CN=C3N)O1)O)OP(=O)(O)O)[C@H](C(=O)NCCC(=O)NCCSC(=O)/C=C/CCCC(=O)[O-])O)
17. (3S)-3-Hydroxybutyryl-CoA (C[C@@H](CC(=O)SCCNC(=O)CCNC(=O)[C@@H](C(C)(C)COP(=O)(O)OP(=O)(O)OC[C@@H]1[C@H]([C@H]([C@H](N2C=NC3=C2N=CN=C3N)O1)O)OP(=O)(O)O)O)O) => Acetoacetyl-CoA (CC(=O)CC(=O)SCCNC(=O)CCNC(=O)[C@@H](C(C)(C)COP(=O)(O)OP(=O)(O)OC[C@@H]1[C@H]([C@H]([C@H](N2C=NC3=C2N=CN=C3N)O1)O)OP(=O)(O)O)O)
18. 6-Oxo-2-hydroxycyclohexane-1-carboxyl-CoA (CC(C)(COP(=O)(O)OP(=O)(O)OCC1C(C(C(N2C=NC3=C2N=CN=C3N)O1)O)OP(=O)(O)O)C(C(=O)NCCC(=O)NCCSC(=O)C4C(CCCC4=O)O)O) => 3-Hydroxypimelyl-CoA (CC(C)(COP(=O)(O)OP(=O)(O)OCC1C(C(C(N2C=NC3=C2N=CN=C3N)O1)O)OP(=O)(O)O)C(C(=O)NCCC(=O)NCCSC(=O)CC(CCCC(=O)[O-])O)O)
19. 2,3-Didehydro-pimeloyl-CoA (CC(C)(COP(=O)(O)OP(=O)(O)OC[C@@H]1[C@H]([C@H]([C@H](N2C=NC3=C2N=CN=C3N)O1)O)OP(=O)(O)O)[C@H](C(=O)NCCC(=O)NCCSC(=O)/C=C/CCCC(=O)[O-])O) => 3-Hydroxypimelyl-CoA (CC(C)(COP(=O)(O)OP(=O)(O)OCC1C(C(C(N2C=NC3=C2N=CN=C3N)O1)O)OP(=O)(O)O)C(C(=O)NCCC(=O)NCCSC(=O)CC(CCCC(=O)[O-])O)O)
20. 3-Hydroxypimelyl-CoA (CC(C)(COP(=O)(O)OP(=O)(O)OCC1C(C(C(N2C=NC3=C2N=CN=C3N)O1)O)OP(=O)(O)O)C(C(=O)NCCC(=O)NCCSC(=O)CC(CCCC(=O)[O-])O)O) => 3-Ketopimelyl-CoA (CC(C)(COP(=O)(O)OP(=O)(O)OC[C@@H]1[C@H]([C@H]([C@H](N2C=NC3=C2N=CN=C3N)O1)O)OP(=O)(O)O)[C@H](C(=O)NCCC(=O)NCCSC(=O)CC(=O)CCCC(=O)[O-])O)
21. 3-Ketopimelyl-CoA (CC(C)(COP(=O)(O)OP(=O)(O)OC[C@@H]1[C@H]([C@H]([C@H](N2C=NC3=C2N=CN=C3N)O1)O)OP(=O)(O)O)[C@H](C(=O)NCCC(=O)NCCSC(=O)CC(=O)CCCC(=O)[O-])O) => Acetyl-CoA (CC(=O)SCCNC(=O)CCNC(=O)C(C(C)(C)COP(=O)(O)OP(=O)(O)OCC1C(C(C(N2C=NC3=C2N=CN=C3N)O1)O)OP(=O)(O)O)O)

Pathway: Benzoate (anaerobic) (enviPath, EAWAG-BBD).